7beta-hydroxycholesterol(in) + ATP + H2O = 7beta-hydroxycholesterol(out) + ADP + phosphate + H(+)
Rhea reaction RHEA:39795

Left side:
- 7beta-hydroxycholesterol [7β-hydroxycholesterol] (inside): CHEBI:42989; formula C27H46O2, charge 0; SMILES CC(C)CCC[C@@H](C)[C@H]1CC[C@H]2[C@@H]3[C@@H](O)C=C4C[C@@H](O)CC[C@]4(C)[C@H]3CC[C@]12C
- ATP [ATP(4−)]: CHEBI:30616; formula C10H12N5O13P3, charge -4; SMILES Nc1ncnc2c1ncn2[C@@H]1O[C@H](COP(=O)([O-])OP(=O)([O-])OP(=O)([O-])[O-])[C@@H](O)[C@H]1O
- H2O [water]: CHEBI:15377; formula H2O, charge 0; SMILES O
Right side:
- 7beta-hydroxycholesterol [7β-hydroxycholesterol] (outside): CHEBI:42989; formula C27H46O2, charge 0; SMILES CC(C)CCC[C@@H](C)[C@H]1CC[C@H]2[C@@H]3[C@@H](O)C=C4C[C@@H](O)CC[C@]4(C)[C@H]3CC[C@]12C
- ADP [ADP(3−)]: CHEBI:456216; formula C10H12N5O10P2, charge -3; SMILES Nc1ncnc2c1ncn2[C@@H]1O[C@H](COP(=O)([O-])OP(=O)([O-])[O-])[C@@H](O)[C@H]1O
- phosphate [hydrogenphosphate]: CHEBI:43474; formula HO4P, charge -2; SMILES O=P([O-])([O-])O
- H(+) [hydron]: CHEBI:15378; formula H, charge 1; SMILES [H+]
Reaction SMILES (left to right): [H][C@]12CC[C@@]3(C)[C@@]([H])(CC[C@]3([H])[C@H](C)CCCC(C)C)[C@]1([H])[C@@H](O)/C=C1/C[C@@H](O)CC[C@@]12C.NC1=NC=NC2=C1N=CN2[C@@H]1O[C@H](COP(=O)([O-])OP(=O)([O-])OP(=O)([O-])[O-])[C@@H](O)[C@H]1O.[H]O[H]>>[H][C@]12CC[C@@]3(C)[C@@]([H])(CC[C@]3([H])[C@H](C)CCCC(C)C)[C@]1([H])[C@@H](O)/C=C1/C[C@@H](O)CC[C@@]12C.NC1=NC=NC2=C1N=CN2[C@@H]1O[C@H](COP(=O)([O-])OP(=O)([O-])[O-])[C@@H](O)[C@H]1O.O=P([O-])([O-])O.[H+]
Status: approved, transport across a membrane, chemically balanced.

Enzymes curated in Swiss-Prot (2 proteins, 2 organisms):
- Homo sapiens (Human): ABCG1, ATP-binding cassette sub-family G member 1 (P45844; physiological direction left-to-right; experimental; PMID:17408620)
- Mus musculus (Mouse): Abcg1, ATP-binding cassette sub-family G member 1 (Q64343; by similarity)

Literature: PMID:17408620
